Ortholog: free fatty acid receptor 2
KEGG ortholog K04328
Symbol: FFAR2, GPR43

## Pathways
  cAMP signaling pathway (map04024)

## Functional classification
  KEGG Orthology (KO) > Brite Hierarchies > Protein families: signaling and cellular processes > G protein-coupled receptors
  G protein-coupled receptors > Rhodopsin family > Lipid > Free fatty acid

## Genes in model organisms
  Homo sapiens (human): FFAR2
  Mus musculus (house mouse): Ffar2
  Rattus norvegicus (rat): Ffar2
  Danio rerio (zebrafish): 100004033, si:ch73-90p23.1, si:dkey-211g8.9, 571502

## References
  Nilsson NE et al. Identification of a free fatty acid receptor, FFA2R, expressed on leukocytes and activated by short-chain fatty acids. Biochem Biophys Res Commun 303:1047-52 (2003) doi:10.1016/S0006-291X(03)00488-1
